Polysulfides (cpd27903) in ModelSEED biochemistry

Synonyms: a polysulfide

MetaCyc Polysulfides

Formed in:
- S + H2S <=> H+ + Polysulfides (rxn24874)
- H2S + ETR-Quinones <=> ETR-Quinols + Polysulfides (rxn59007)